Pathway figure: Induction of CTH expression in response to amino acid starvation confers resistance to anti-LAT1 therapy in MDA-MB-231 cells
Paper: Induction of CTH expression in response to amino acid starvation confers resistance to anti-LAT1 therapy in MDA-MB-231 cells. Takashi Yamaga, et al. Sci Rep. 2022;12:1021. PMC8770514, F8

Caption: Schematic representation of JPH203-induced amino acid starvation stress pathway in MDA-MB-231 and T-47D cells.
